desmethylcyproheptadine 10,11-epoxide
Rattus norvegicus, Comparative Toxicogenomics Database, MeSH C060926

Desmethylcyproheptadine 10,11-epoxide results in decreased expression of protein:
- Ins1 (PMID 20616206)
